L-tryptophan biosynthesis in Pelagibacter ubique (strain HTCC1062)

Class: Amino-acid biosynthesis

Sub-pathway: L-tryptophan from chorismate
Step 2 of 5: Anthranilate phosphoribosyltransferase, gene trpD (SAR11_0923), UniProt Q4FM53, EC 2.4.2.18
  N-(5-phospho-beta-D-ribosyl)anthranilate + diphosphate = 5-phospho-alpha-D-ribose 1-diphosphate + anthranilate [RHEA:11768]
  Cofactors: Mg(2+)
  Evidence for the pathway: by sequence model
Step 5 of 5: Tryptophan synthase alpha chain, gene trpA (SAR11_0487), UniProt Q4FND0, EC 4.2.1.20
  (1S,2R)-1-C-(indol-3-yl)glycerol 3-phosphate + L-serine = D-glyceraldehyde 3-phosphate + L-tryptophan + H2O [RHEA:10532]
  Function: The alpha subunit is responsible for the aldol cleavage of indoleglycerol phosphate to indole and glyceraldehyde 3-phosphate.
  Evidence for the pathway: by sequence model
